A compound

Properties
* Formula: C5H6N2O3
* Exact mass: 142.0378
* Mol weight: 142.11

Reactions
* Imidazole-4-acetate + Oxygen + NADH + H+ <=> this compound + NAD+ + H2O (R04066, EC 1.14.13.5)
* N-Formimino-L-aspartate <=> this compound + H2O (R04214, EC 3.5.2.-)

Pathways
* Histidine metabolism (map00340)
* Metabolic pathways (map01100)

Name of this compound: 4-Imidazolone-5-acetate
KEGG compound C05133
Also called: Imidazolone acetate; (5-Hydroxyimidazole)-4-acetate; 5-Hydroxy-4-imidazoleacetate

Cross-references
* PubChem: 7553
* ChEBI: 27850
* NIKKAJI: J2.754.764H
